Mis18a (MGI:MGI:1913828)
GO-CAM causal activity model. Organism: Mus musculus.

Annotated activities:
- Mis18a acts causally upstream of or within CENP-A containing chromatin assembly [PMID 22516971]
- Mis18a acts causally upstream of or within protein localization to chromosome, centromeric region (primary input Suv39h1; primary input Ehmt2; primary input Ehmt1; primary input Hdac1) [PMID 22516971]
- Mis18a acts causally upstream of or within protein localization to chromosome, centromeric region (primary input Dnmt3a; primary input Dnmt3b) [PMID 22516971]
- Mis18a acts causally upstream of or within heterochromatin formation [PMID 22516971]
- Mis18a acts causally upstream of or within chromosome segregation [PMID 22516971]
- Mis18a has protein binding; input Cenpc1 [PMID 22516971]
- Mis18a has protein binding; input Dnmt3b [PMID 22516971]
- Mis18a has protein binding; input Dnmt3a [PMID 22516971]
- Mis18a has protein-macromolecule adaptor activity; input Dnmt3a; input Dnmt3b [PMID 22516971]
Other statements:
- Mis18a (located in chromosome, centromeric region) [PMID 22516971]
- Mis18a (part of CENP-A recruiting complex) [PMID 22516971]